The Proton-translocating Quinol:Cytochrome c Reductase (QCR) Superfamily (TC 3.D.3)
============================================================

Transporter Classification Database family. Class 3: Primary Active Transporters; subclass 3.D: Oxidoreduction-driven transporters.

Proteins of the QCR family (also known as the cytochrome bc1 complex or the mitochondrial respiratory complex III) include three subunits in certain bacteria and eleven subunits in bovine heart mitochondria. Homologous complexes participate exclusively in respiration in eukaryotic mitochondria but participate in respiration, cyclic photosynthetic electron transfer, denitrification, and nitrogen fixation in phylogenetically diverse bacteria. In all cases, the complex transfers electrons from a quinol to cytochrome c and links electron transfer to proton translocation. There are two b cytochromes, one c1 cytochrome, one Reiske 2Fe-2S center and a bound ubiquinone per subunit. The structure of the bovine mitochondrial complex has been solved to 2.9 Å resolution. The complex is a dimer of ten subunits per monomer. There are 13 transmembrane helices per monomer. The cytochrome b protein had been predicted to possess 8 or 9 TMSs; the cytochrome c1 protein 1 TMS, and the Fe2S2 protein 1 or 2 TMSs. Most of the masses of core proteins I and II protrudes from the matrix side of the membrane whereas the cytochrome b protein is located primarily in the membrane, and most of the c1 and iron-sulfur proteins including their redox centers are located on the cytoplasmic side of the membrane. Electron flow from ubiquinol to cytochrome c is coupled to the electrogenic extrusion of protons, probably two per electron. The sequences of all eleven proteins of the bovine enzyme complex, of the three proteins of the Paracoccus denitrificans enzyme and of several other QCRs are known. Three of the eukaryotic subunits are homologous to the three Paracoccus subunits.

The cytochrome b6f complex of the cyanobacterium, Synechocystis PCC6803, has four subunits, two of which are equivalent to the cytochrome b subunit of Paracoccus. The high-resolution (3 Å) 3-D structure of the b6f complex from the thermophilic cyanobacterium, Mastigocladus laminosus has been solved (Kurisu et al., 2003). This complex shuttles electrons between photosystems I and II reaction centers for oxygenic photosynthesis. It generated a pmf for ATP synthesis. The dimeric complex contains a large quinone exchange cavity where a heme is bound. The core of the b6f complex resembles the respiratory cytochrome bc1 complex, but the domain arrangement outside the core and the complement of prosthetic groups is strikingly different (Kurisu et al., 2003).

The Q cycle, by which a proton motive force is believed to be generated, involves two distinct quinol/quinone binding sites. Quinol is first oxidized by the Rieske Fe2-S2 center at the Qo site to generate a reactive semiquinone which reduces a low potential cytochrome b heme (bL). bL quickly transfers an electron to the high potential cytochrome b (bH) located on the opposite side of the membrane. Reduced bH is then oxidized by a quinone or semiquinone at the Qi site. Proton release thus probably occurs as a result of both proton translocation and QH2 deprotonation at the Qo site coupled to protonation of the reduced Q at the Qi site. Both Qi and Qo are probably localized to the cytochrome b protein. The possible H+ translocation pathways and mechanisms have been reviewed by Schultz and Chan (2001).

The different mitochondrial complexes, I, III and IV have been shown to interact physically, and a stable supercomplex of complex I with dimeric complex III has been isolated from plants (Dudkina et al., 2005).

The overall reaction catalyzed by the protein complexes of the QCR family are:

quinol (QH2) + 2 cytochrome c (ox) + 2H+ (in) → quinone (Q) + 2 cytochrome c (red) + 4H+ (out).